RAB27B (RAB27B, member RAS oncogene family)
Signalling relations curated in SPIKE. Organism: Homo sapiens.

- Member of: Rab GTPases (family)
- Interacts with: MLPH (IP) [PMID 16189514]; SYTL4 (IP) [PMID 16189514]